Role of exosomes in intercellular communication during infection with Crohn disease (CD)-associated adherent-invasive E
Emerging Role of Exosomes in Diagnosis and Treatment of Infectious and Inflammatory Bowel Diseases. Anaïs Larabi, et al. Cells. 2020 May;9(5):1111. PMC7290936, F1

Role of exosomes in intercellular communication during infection with Crohn disease (CD)-associated adherent-invasive E. coli (AIEC). AIEC infection leads to increased levels of miR-30c and miR-130a in intestinal epithelial cells (IECs), thereby inhibiting autophagy. These miRNAs can be transferred via the exosomal shuttle from cell to cell, impairing autophagy-mediated AIEC clearance and favoring AIEC colonization in intestinal epithelium (unpublished data). Moreover, the exosomes secreted by AIEC-infected IECs activate the NF-κB pathway in recipient IECs, enhancing IL-8 production. Similarly, increases in AIEC intracellular replication and the activation of NF-κB and MAPK pathways, leading to enhanced secretion of the pro-inflammatory cytokines IL-6 and TNF-α, were observed in macrophages receiving exosomes derived from IECs and macrophages infected with AIEC.

Text mining of the figure suggests these Homo sapiens genes: NFKB1, NFKB2, REL, RELA, RELB, CXCL8, IL6, TNF, MAPK14, MAPK3, MAPK8, MAPK11, MAPK13, MAPK12, MAPK1, MAPK9, MAPK10, MAK
